Nrf2 pathway
Nrf2: A unifying transcription factor in the pathogenesis of Fuchs’ endothelial corneal dystrophy. Matthew Lovatt, et al. Redox Biol. 2020 Oct;37:101763. PMC7578533, Fig. 3

The Nrf2 pathway. In the absence of oxidative stress the basal levels of Nrf2 are very low. Nrf2 is sequestered in the cytoplasm through its association with the Kelch-like ECH-associated protein 1 (Keap1) which constitutively targets Nrf2 for ubiquitin dependent protein degradation. Oxidative stress modifies cysteine residues in Keap1 resulting in the release of Nrf2 from ubiquitination. Subsequently, Nrf2 is able to translocate to the nucleus and induce transcription of genes which contain the binding site, antioxidant response element (ARE) in their promoter.

Automatic matches of the figure's words to Homo sapiens gene names (unchecked): CUL5, CUL4A, CUL3, CUL1, CUL7, CUL4B, CUL2, KEAP1
